A compound

Properties:
  Formula: C14H21N3O4
  Exact mass: 295.1532
  Mol weight: 295.33

Classification:
  Pesticides > Pesticides > Plant growth regulators > Growth inhibitors / retardants

The compound described above: Butralin
KEGG compound C18582

Cross-references:
  CAS: 33629-47-9
  PubChem: 124489256
  ChEBI: 81847
